Tryptophan 2,3-dioxygenase (gene TDO2, UniProt P48775, HMDBP05537, locus 4q31-q32); also called TDO, TO, TRPO, Tryptamin 2,3-dioxygenase, Tryptophan oxygenase, Tryptophan pyrrolase, Tryptophanase

Organism: Homo sapiens
EC: 1.13.11.11
General function: Involved in tryptophan 2,3-dioxygenase activity
Specific function: Incorporates oxygen into the indole moiety of tryptophan. Has a broad specificity towards tryptamine and derivatives including D- and L-tryptophan, 5-hydroxytryptophan and serotonin (By similarity).
Domains: Trp_dioxygenase (PF03301)

Reactions:
L-Tryptophan + Oxygen = L-Formylkynurenine (experimental data; R00678)

Associated metabolites:
L-Tryptophan (PMID 19290871); Nalidixic Acid (PMID 108253); Oxygen; L-Formylkynurenine

Pathways:
L-tryptophan degradation via kynurenine pathway; Tryptophan metabolism (map00380); Tryptophan metabolism (map00380)

Gene Ontology:
Biological process: tryptophan catabolic process to acetyl-CoA; tryptophan catabolic process to kynurenine
Cellular component: cytosol
Function: oxidoreductase activity, acting on single donors with incorporation of molecular oxygen; tryptophan 2,3-dioxygenase activity; oxidoreductase activity, acting on single donors with incorporation of molecular oxygen, incorporation of two atoms of oxygen; ion binding; cation binding; iron ion binding; metal ion binding; binding; catalytic activity; oxidoreductase activity; transition metal ion binding
Molecular function: tryptophan 2,3-dioxygenase activity; heme binding; amino acid binding; iron ion binding; oxygen binding
Process: metabolic process; cellular metabolic process; tryptophan catabolic process to kynurenine; tryptophan catabolic process; tryptophan metabolic process; indolalkylamine metabolic process; oxidation reduction; cellular biogenic amine metabolic process; cellular amino acid derivative metabolic process; cellular amino acid and derivative metabolic process

References:
PMID 14702039, PMID 15489334, PMID 16094384, PMID 8666386